Pathway: L-tryptophan biosynthesis
Organism: Clostridium kluyveri (strain NBRC 12016)

Class: Amino-acid biosynthesis

Sub-pathway: L-tryptophan from chorismate
Step 2 of 5: Anthranilate phosphoribosyltransferase, gene trpD (CKR_1172), UniProt B9E148, EC 2.4.2.18
  N-(5-phospho-beta-D-ribosyl)anthranilate + diphosphate = 5-phospho-alpha-D-ribose 1-diphosphate + anthranilate [RHEA:11768]
  Cofactors: Mg(2+)
  Evidence for the pathway: by sequence model
Step 3 of 5: N-(5'-phosphoribosyl)anthranilate isomerase, gene trpF (CKR_1174), UniProt B9E150, EC 5.3.1.24
  N-(5-phospho-beta-D-ribosyl)anthranilate = 1-(2-carboxyphenylamino)-1-deoxy-D-ribulose 5-phosphate [RHEA:21540]
  Evidence for the pathway: by sequence model
Step 4 of 5: Indole-3-glycerol phosphate synthase, gene trpC (CKR_1173), UniProt B9E149, EC 4.1.1.48
  1-(2-carboxyphenylamino)-1-deoxy-D-ribulose 5-phosphate + H(+) = (1S,2R)-1-C-(indol-3-yl)glycerol 3-phosphate + CO2 + H2O [RHEA:23476]
  Evidence for the pathway: by sequence model
Step 5 of 5: Tryptophan synthase alpha chain, gene trpA (CKR_1176), UniProt B9E152, EC 4.2.1.20
  (1S,2R)-1-C-(indol-3-yl)glycerol 3-phosphate + L-serine = D-glyceraldehyde 3-phosphate + L-tryptophan + H2O [RHEA:10532]
  Function: The alpha subunit is responsible for the aldol cleavage of indoleglycerol phosphate to indole and glyceraldehyde 3-phosphate.
  Evidence for the pathway: by sequence model
Step 5 of 5: Tryptophan synthase beta chain, gene trpB (CKR_1175), UniProt B9E151, EC 4.2.1.20
  (1S,2R)-1-C-(indol-3-yl)glycerol 3-phosphate + L-serine = D-glyceraldehyde 3-phosphate + L-tryptophan + H2O [RHEA:10532]
  Cofactors: pyridoxal 5'-phosphate
  Function: The beta subunit is responsible for the synthesis of L-tryptophan from indole and L-serine.
  Evidence for the pathway: by sequence model
